L-seryl-[peptidyl-carrier protein] (cpd42984) in ModelSEED biochemistry

Formed in:
- ATP + L-Serine + holo-[peptidyl-carrier protein] <=> PPi + AMP + L-seryl-[peptidyl-carrier protein] (rxn55110)
- (L-Seryl)adenylate + holo-[peptidyl-carrier protein] <=> AMP + L-seryl-[peptidyl-carrier protein] (rxn55111)